SynGO synapse annotation of Pick1
Organism: Rattus norvegicus
Type: Gene Ontology causal activity model
Rationale: Fig.1: "PICK1 colocalizes with clathrin in neuronal dendrites" - "GFP-PICK1 and dsRed-clathrin showed a colocalizing clustered distribution in dendrites (Fig. 1 A), and PICK1-clathrin clusters were closely associated with the postsynaptic density (PSD) marker Homer. However, a subset of PSDs was not associated with PICK1-clathrin clusters, consistent with previous studies of the distribution of EZs (Blanpied et al., 2002; also see Fig. S2 B). ". Experimental description: - "Rat embryonic neuronal cultures were prepared from E18 Wistar rats using standard procedures" - Species of over-expressed PICK1 is not stated in the publication. The authors were contacted for additional information (dd 10/4/2018, [e-mail address]). Answer: "Hi, It's rat. All the best jon"
Gene products: Pick1

Annotated activities:
1. activity of Pick1 [cell-based assay, confocal microscopy, over expression analysis, super-resolution microscopy: PMID 28855251]
   occurs in: postsynaptic endocytic zone (part of glutamatergic synapse (part of hippocampal formation)) [PMID 28855251]